A mathematical model


Rules and equations
- d(V_membrane_potential)/dt = (-1) / Cm * (i_Na + i_b_Na + i_K1 + i_K + i_to + i_b_K + i_Ca_L + i_b_Ca + i_NaCa + i_NaK + i_Stim)
- d(m)/dt = alpha_m * (1 - m) - beta_m * m
- d(h)/dt = alpha_h * (1 - h) - beta_h * h
- d(x)/dt = alpha_x * (1 - x) - beta_x * x
- d(s)/dt = alpha_s * (1 - s) - beta_s * s
- d(r)/dt = 333 * (1 / (1 + exp((-(V_transient_outward_current_r_gate + 4)) / 5)) - r)
- d(d)/dt = alpha_d * (1 - d) - beta_d * d
- d(f)/dt = alpha_f * (1 - f) - beta_f * f
- d(F_CaMK)/dt = (Inf_CaMK - F_CaMK) / Tau_CaMK
- d(F_1)/dt = k_3 * F_3 - k_4 * F_1 - k_1 * F_1
- d(F_2)/dt = k_1 * F_1 - k_2 * F_2
- d(F_SRCa_RyR)/dt = (Ca_SR - F_SRCa_RyR) / Tau_SRCa_RyR
- d(Cmdn_Ca)/dt = alpha_cmdn * (Cmdn_tot - Cmdn_Ca) * Ca_i - beta_cmdn * Cmdn_Ca
- d(Trpn_Ca)/dt = alpha_trpn * (Trpn_tot - Trpn_Ca) * Ca_i - beta_trpn * (1 + 2 * (1 - Force_norm)) / 3 * Trpn_Ca
- d(Ca_i)/dt = (-(i_Ca_L_Ca + i_b_Ca - 2 * i_NaCa)) / (2 * v_i * F) - j_up + j_rel * v_SR / v_i - dCmdn_Ca_dtime - dTrpn_Ca_dtime
- d(Ca_SR)/dt = j_up * v_i / v_SR - j_rel
- d(Na_i)/dt = (-(i_Na + i_b_Na + i_Ca_L_Na + 3 * i_NaCa + 3 * i_NaK)) / (v_i * F)
- d(K_i)/dt = (-(i_K1 + i_K + i_to + i_b_K + i_Ca_L_K - 2 * i_NaK)) / (v_i * F)
- d(N_0)/dt = beta_tm * P_0 - alpha_tm * N_0 + g_01 * N_1
- d(P_0)/dt = (-(beta_tm + f_01)) * P_0 + alpha_tm * N_0 + g_01 * P_1
- d(P_1)/dt = (-(beta_tm + f_12 + g_01)) * P_1 + alpha_tm * N_1 + f_01 * P_0 + g_12 * P_2
- d(P_2)/dt = (-(f_23 + g_12)) * P_2 + f_12 * P_1 + g_23 * P_3
- d(P_3)/dt = (-g_23) * P_3 + f_23 * P_2
- i_Stim = {stim_amplitude if time_environment >= stim_start and time_environment <= stim_end and time_environment - stim_start - floor((time_environment - stim_start) / stim_period) * stim_period <= stim_duration; otherwise 0}
- E_Na = R * T / F * ln(Na_o / Na_i)
- E_K = R * T / F * ln(K_o / K_i)
- E_Ca = 0.5 * R * T / F * ln(Ca_o / Ca_i)
- E_mh = R * T / F * ln((Na_o + 0.12 * K_o) / (Na_i + 0.12 * K_i))
- i_Na = g_Na * m^3 * h * (V_membrane_potential - E_mh)
- E0_m = V_fast_sodium_current_m_gate + 41
- alpha_m = {2000 if abs(E0_m) < delta_m; otherwise 200 * E0_m / (1 - exp((-0.1) * E0_m))}
- beta_m = 8000 * exp((-0.056) * (V_fast_sodium_current_m_gate + 66))
- alpha_h = 20 * exp((-0.125) * (V_fast_sodium_current_h_gate + 75))
- beta_h = 2000 / (1 + 320 * exp((-0.1) * (V_fast_sodium_current_h_gate + 75)))
- i_K = i_Kmax * x * (K_i - K_o * exp((-V_membrane_potential) * F / (R * T))) / 140
- alpha_x = 0.5 * exp(0.0826 * (V_time_dependent_rectifier_potassium_current_x_gate + 50)) / (1 + exp(0.057 * (V_time_dependent_rectifier_potassium_current_x_gate + 50)))
- beta_x = 1.3 * exp((-0.06) * (V_time_dependent_rectifier_potassium_current_x_gate + 20)) / (1 + exp((-0.04) * (V_time_dependent_rectifier_potassium_current_x_gate + 20)))
- i_K1 = g_K1 * K_o / (K_o + K_mk1) * (V_membrane_potential - E_K) / (1 + exp(2 * F * (V_membrane_potential - E_K - 10) / (R * T)))
- i_to = g_to * s * r * (V_membrane_potential - E_K)
- alpha_s = 0.033 * exp((-V_transient_outward_current_s_gate) / 17)
- beta_s = 33 / (1 + exp((-0.125) * (V_transient_outward_current_s_gate + 10)))
- i_Ca_L_Ca = 4 * d * f * P_Ca_L_Ca * (V_membrane_potential - 50) * F / (R * T * (1 - exp((-2) * (V_membrane_potential - 50) * F / (R * T)))) * (Ca_i * exp(100 * F / (R * T)) - Ca_o * exp((-2) * (V_membrane_potential - 50) * F / (R * T)))
- i_Ca_L_K = 0.002 * d * f * P_Ca_L_Ca * (V_membrane_potential - 50) * F / (R * T * (1 - exp((-(V_membrane_potential - 50)) * F / (R * T)))) * (K_i * exp(50 * F / (R * T)) - K_o * exp((-(V_membrane_potential - 50)) * F / (R * T)))
- i_Ca_L_Na = 0.01 * d * f * P_Ca_L_Ca * (V_membrane_potential - 50) * F / (R * T * (1 - exp((-(V_membrane_potential - 50)) * F / (R * T)))) * (Na_i * exp(50 * F / (R * T)) - Na_o * exp((-(V_membrane_potential - 50)) * F / (R * T)))
- i_Ca_L = i_Ca_L_Ca + i_Ca_L_K + i_Ca_L_Na
- E0_d = V_L_type_Ca_channel_d_gate + 24 - 5
- alpha_d = {speed_d * 120 if abs(E0_d) < 1e-05; otherwise speed_d * 30 * E0_d / (1 - exp((-E0_d) / 4))}
- beta_d = {speed_d * 120 if abs(E0_d) < 1e-05; otherwise speed_d * (-12) * E0_d / (1 - exp(E0_d / 10))}
- E0_f = V_L_type_Ca_channel_f_gate + 34
- alpha_f = {speed_f * 25 if abs(E0_f) < 1e-05; otherwise speed_f * 6.25 * E0_f / (-1 + exp(E0_f / 4))}
- beta_f = speed_f * 50 / (1 + exp((-E0_f) / 4))
- i_NaCa = i_NaCa_max * (exp(gamma * V_membrane_potential * F / (R * T)) * Na_i^3 * Ca_o - exp((gamma - 1) * V_membrane_potential * F / (R * T)) * Na_o^3 * Ca_i) / (1 + Ca_i / 0.0069)
- i_NaK = i_NaK_max * K_o / (K_mK + K_o) * Na_i / (K_mNa + Na_i) * 1 / (1 + 0.1245 * exp((-0.1) * V_membrane_potential * F / (R * T)) + 0.0353 * exp((-V_membrane_potential) * F / (R * T)))
- i_b_Ca = g_b_Ca * (V_membrane_potential - E_Ca)
- i_b_K = g_b_K * (V_membrane_potential - E_K)
- i_b_Na = g_b_Na * (V_membrane_potential - E_Na)
- Inf_CaMK = Cmdn_Ca / 5e-05
- N_CaMK = (F_CaMK / 0.7)^2
- k_1 = gain_k1 * (30625000 * Ca_i^2 - 245 * i_Ca_L)
- k_2 = gain_k2 * 450 / (1 + 0.36 / Ca_SR)
- k_3 = gain_k3 * 1.885 * (F_SRCa_RyR / 0.22)^N_CaMK
- k_4 = gain_k4 * 1.8
- F_3 = 1 - (F_1 + F_2)
- F_rel = (F_2 / (F_2 + 0.25))^2
- K_rel = K_rel_max * F_SRCa_RyR / (F_SRCa_RyR + 0.2)
- j_rel = (K_rel * F_rel + K_leak_rate) * (Ca_SR - Ca_i)
- f_b = (Ca_i / 0.00024)^2
- r_b = (Ca_SR / 1.64)^2
- j_up = (F_CaMK * V_max_f * f_b - V_max_r * r_b) / (1 + f_b + r_b)
- dCmdn_Ca_dtime = alpha_cmdn * (Cmdn_tot - Cmdn_Ca) * Ca_i - beta_cmdn * Cmdn_Ca
- dTrpn_Ca_dtime = alpha_trpn * (Trpn_tot - Trpn_Ca) * Ca_i - beta_trpn * (1 + 2 * (1 - Force_norm)) / 3 * Trpn_Ca
- f_01 = 3 * f_XB
- f_12 = 10 * f_XB
- f_23 = 7 * f_XB
- g_01 = g_XB * (2 - SL_norm)
- g_12 = 2 * g_XB * (2 - SL_norm)
- g_23 = 3 * g_XB * (2 - SL_norm)
- SL_norm = (SL - 1.7) / 0.7
- N_tm = 3.5 + 2.5 * SL_norm
- K_tm = 1 / (1 + beta_trpn / alpha_trpn / (0.0017 - 0.0009 * SL_norm))
- alpha_tm = beta_tm * (Trpn_Ca / (Trpn_tot * K_tm))^N_tm
- N_1 = 1 - (N_0 + P_0 + P_1 + P_2 + P_3)
- sigma_paths = 1 * g_XB * 2 * g_XB * 3 * g_XB + 1 * f_01 * 2 * g_XB * 3 * g_XB + 1 * f_01 * 1 * f_12 * 3 * g_XB + 1 * f_01 * 1 * f_12 * 1 * f_23
- P_1_max = 1 * f_01 * 2 * g_XB * 3 * g_XB / sigma_paths
- P_2_max = 1 * f_01 * 1 * f_12 * 3 * g_XB / sigma_paths
- P_3_max = 1 * f_01 * 1 * f_12 * 1 * f_23 / sigma_paths
- Force_max = P_1_max + 2 * P_2_max + 3 * P_3_max
- phi_SL = {(SL - 0.6) / 1.4 if SL >= 1.7 and SL <= 2; 1 if SL > 2 and SL <= 2.2; (3.6 - SL) / 1.4 if SL > 2.2 and SL <= 2.3}
- Force_norm = phi_SL * (P_1 + N_1 + 2 * P_2 + 3 * P_3) / Force_max
- Force = zeta * Force_norm

Parameters
time_environment (time) second; R = 8314.47 millijoule per mole kelvin; T = 310 kelvin; F = 96485.3 coulomb per mole; Cm = 9.5e-05 microF; v_i = 1.6404e-05 microlitre; v_SR = 3.3477e-06 microlitre; Na_o = 140 millimolar; K_o = 4 millimolar; Ca_o = 2 millimolar; V_membrane_potential (V) = -92.8493 millivolt; stim_start = 0 second
stim_end = 1000 second; stim_period = 0.5 second; stim_duration = 0.002 second; stim_amplitude = -4 nanoA; g_Na = 2.5 microS; m = 0.0013809; V_fast_sodium_current_m_gate (V) millivolt; delta_m = 1e-05 millivolt; time_fast_sodium_current_m_gate (time) second; h = 0.99569; V_fast_sodium_current_h_gate (V) millivolt; time_fast_sodium_current_h_gate (time) second
i_Kmax = 1 nanoA; x = 0.051127; V_time_dependent_rectifier_potassium_current_x_gate (V) millivolt; time_time_dependent_rectifier_potassium_current_x_gate (time) second; K_mk1 = 10 millimolar; g_K1 = 1 microS; g_to = 0.005 microS; s = 0.95854; V_transient_outward_current_s_gate (V) millivolt; time_transient_outward_current_s_gate (time) second; r = 1.5185e-08; V_transient_outward_current_r_gate (V) millivolt
time_transient_outward_current_r_gate (time) second; P_Ca_L_Ca = 0.25 nanoA per millimolar; d = 1.7908e-08; V_L_type_Ca_channel_d_gate (V) millivolt; time_L_type_Ca_channel_d_gate (time) second; speed_d = 3; f = 1; V_L_type_Ca_channel_f_gate (V) millivolt; speed_f = 0.5; time_L_type_Ca_channel_f_gate (time) second; i_NaCa_max = 0.0005 nanoA per millimolar4; gamma = 0.5
i_NaK_max = 1.36 nanoA; K_mK = 1 millimolar; K_mNa = 21.7 millimolar; g_b_Ca = 0.00025 microS; g_b_K = 0.0006 microS; g_b_Na = 0.0006 microS; F_CaMK = 1.028; Tau_CaMK = 0.8 second; K_rel_max = 500 per second; F_SRCa_RyR = 0.25089 millimolar; Tau_SRCa_RyR = 0.05 second; gain_k1 = 1
gain_k2 = 1; gain_k3 = 1; gain_k4 = 1; F_1 = 0.5268; F_2 = 8.7508e-06; K_leak_rate = 0 per second; V_max_f = 0.292 millimolar per second; V_max_r = 0.391 millimolar per second; Cmdn_Ca = 3.9636e-06 millimolar; Cmdn_tot = 0.02 millimolar; alpha_cmdn = 10000 per millimolar per second; beta_cmdn = 500 per second
Trpn_Ca = 0.00027661 millimolar; Trpn_tot = 0.07 millimolar; alpha_trpn = 80000 per millimolar per second; beta_trpn = 200 per second; Ca_i = 9.91e-06 millimolar; Ca_SR = 0.24886 millimolar; Na_i = 5.8041 millimolar; K_i = 138.22 millimolar; zeta = 0.1 N per mm2; N_0 = 0.99917; P_0 = 9.8593e-05; P_1 = 0.00013331
P_2 = 0.00023505; P_3 = 0.00015349; beta_tm = 40 per second; SL = 2.15 micrometre; f_XB = 10 per second; g_XB = 30 per second

This is Iribe2006_CaMKIIkineticsModel (BioModels MODEL1006230085).

Publication: PMID 16608699

This a model from the article:
Modulatory effect of calmodulin-dependent kinase II (CaMKII) on sarcoplasmic reticulum Ca2+ handling and interval-force relations: a modelling study.
Iribe G, Kohl P, Noble D. Philos Transact A Math Phys Eng Sci 2006 May 15;364(1842):1107-33 16608699 ,
Abstract:
We hypothesize that slow inactivation of Ca2+/calmodulin-dependent kinase II (CaMKII) and its modulatory effect on sarcoplasmic reticulum (SR) Ca2+ handling are important for various interval-force (I-F) relations, in particular for the beat interval dependency in transient alternans during the decay of post-extrasystolic potentiation. We have developed a mathematical model of a single cardiomyocyte to integrate various I-F relations, including alternans, by incorporating a conceptual CaMKII kinetics model into the SR Ca2+ handling model. Our model integrates I-F relations, such as the beat interval-dependent twitch force duration, restitution and potentiation, positive staircase phenomenon and alternans. We found that CaMKII affects more or less all I-F relations, and it is a key factor for integration of the various I-F relations in our model. Alternans arises, in the model, out of a steep relation between SR Ca2+ load and release, owing to SR load-dependent changes in the releasability of Ca2+ via the ryanodine receptor. Beat interval-dependent CaMKII activity, owing to its kinetic properties and amplifying effect on SR Ca2+ load dependency of Ca2+ release, replicated the beat interval dependency of alternans, as observed experimentally. Additionally, our model enabled reproduction of the effects of various interventions on alternans, such as the slowing or accelerating of Ca2+ release and/or uptake. We conclude that a slow time-dependent factor, represented in the model by CaMKII, is important for the integration of I-F relations, including alternans, and that our model offers a useful tool for further analysis of the roles of integrative Ca2+ handling in myocardial I-F relations.
This model was taken from the CellML repository and automatically converted to SBML.
The original model was: Iribe G, Kohl P, Noble D. (2006) - version=1.0
The original CellML model was created by:
Penny Noble
The University of Oxford